2-amino-3-carboxymuconate semialdehyde degradation to 2-hydroxypentadienoate (MetaCyc pathway; reactions matched in BKMS-react)

1. 2-amino-3-(3-oxoprop-1-en-1-yl)but-2-enedioate = 2-aminomuconate semialdehyde + CO2
   enzyme: aminocarboxymuconate-semialdehyde decarboxylase (EC 4.1.1.45) [Homo sapiens ACMSD; Mus musculus Acmsd]
   note: natural substrates
   ids: KEGG R04323; MetaCyc AMINO-CARBOXYMUCONATE-SEMIALDEHYDE-RXN; BRENDA BR304
2. 2-aminomuconate 6-semialdehyde + NAD+ + H2O = 2-aminomuconate + NADH + H+
   enzyme: aminomuconate-semialdehyde dehydrogenase (EC 1.2.1.32) [Homo sapiens ALDH8A1; Mus musculus Aldh8a1]
   note: natural substrates
   ids: KEGG R03889; MetaCyc 1.2.1.32-RXN; BRENDA BR36778
3. 2-aminomuconate + H2O = (3E)-2-oxohex-3-enedioate + NH3
   enzyme: 2-aminomuconate deaminase (EC 3.5.99.5)
   note: natural substrates
   ids: MetaCyc 3.5.99.5-RXN; BRENDA BR19267
4. (3E)-2-oxohex-3-enedioate + H+ = (2Z)-2-hydroxypenta-2,4-dienoate + CO2
   enzyme: 2-oxo-3-hexenedioate decarboxylase (EC 4.1.1.77)
   note: natural substrates
   ids: MetaCyc 4.1.1.77-RXN
Gene names in square brackets are Swiss-Prot proteins with that EC number.